Reaction: 1-phosphatidyl-1D-myo-inositol(1-) (CHEBI:57880) => 1,2-diacyl-sn-glycerol (CHEBI:17815) + 1D-myo-inositol 1,2-cyclic phosphate(1-) (CHEBI:58484)

Catalytic residues:
- His63 (His32 in PDB 1ptd chain A, CATH 3.20.20.190): hydrogen bond acceptor, hydrogen bond donor, proton acceptor, proton donor
- Arg100 (Arg69 in PDB 1ptd chain A, CATH 3.20.20.190): electrostatic stabiliser, hydrogen bond donor
- Asp305 (Asp274 in PDB 1ptd chain A, CATH 3.20.20.190): electrostatic stabiliser, hydrogen bond acceptor
- His113 (His82 in PDB 1ptd chain A, CATH 3.20.20.190): hydrogen bond acceptor, hydrogen bond donor, proton acceptor, proton donor
- Asp64 (Asp33 in PDB 1ptd chain A, CATH 3.20.20.190): electrostatic stabiliser, hydrogen bond acceptor

Mechanism proposal 1 (rating 3 of 3): The first step of the is an intramolecular nucleophilic attack by the C2 hydroxyl of the substrate on the phosphorus producing IP and a myo-inositol 1,2-cyclic phosphate. This is catalysed by His32 and His82 acting as general base and general acid catalysts respectively. The second step is reverse of the first step but with water acting as the nucleophile. This results in the hydrolysis of a phosphorus-oxygen bond in myo-inositol 1,2-cyclic phosphate to give D-myo-inositol 1-phosphate. However, for the bacterial enzyme, this step is slow and the main product is myo-inositol 1,2-cyclic phosphate.
Step 1. His32 deprotonates the hydroxy group adjacent to the phosphate, which initiates an intramolecular nucleophilic addition of the oxyanion to the phosphate, which proceeds through a pentavalent transition state, to eliminate the product alcohol in a substitution reaction, with concomitant deprotonation of His82.
Step 2. His82 deprotonates water, which in turn deprotonates His32 in an inferred step.
Chemical components: cyclisation, inferred reaction step, overall product formed, native state of enzyme regenerated, proton relay, rate-determining step, overall reactant used, proton transfer, intramolecular nucleophilic substitution
References: (PMID:11583175); (PMID:9466937); (PMID:9521777); (PMID:16042375); (PMID:9335537); doi:10.1021/bi002371y; (PMID:9048554); (PMID:9367761); (PMID:9838022)

The enzyme is phosphatidylinositol diacylglycerol-lyase (EC 4.6.1.13), M-CSA entry 26. Reference protein:  (P14262) of Bacillus cereus.
Phosphatidylinositol-specific phospholipase C (PI-PLC) is a ubiquitous enzyme involved in a vast range of cellular signalling cascades. Prokaryotic PLCs act as virulence factors in some bacteria, catalysing the hydrolysis of the sn-3 phosphodiester bond of phosphatidylinositol (PI) producing diacylglycerol (DAG) and inositol 1-phosphate (I(1)P). For the bacterial enzyme, the main product is the cyclic intermediate, myo-inositol 1,2-cyclic phosphate, which is rapidly hydrolysed to I(1)P by the eukaryotic PI-PLCs whereas the mammalian enzyme undergoes complete catalysis. PI-PLC from Bacillus cereus, and the nearly identical enzyme from B. thuringiensis have been used as model systems for the study of IP-PLCs as a whole. Bacterial PI-PLCs are metal-ion-independent. This is in contrast to mammalian PI-PLCs which are Ca(II) dependent. The R69D mutant of B. thuringiensis PI-PLC is calcium dependent and has been used to investigate the role of calcium in catalysis by PI-PLCs [PMID:16042375].
